Left side:
- campesterol: CHEBI:28623; formula C28H48O, charge 0; SMILES CC(C)[C@H](C)CC[C@@H](C)[C@H]1CC[C@H]2[C@@H]3CC=C4C[C@@H](O)CC[C@]4(C)[C@H]3CC[C@]12C
- reduced [NADPH--hemoprotein reductase]: GENERIC:11964; reactive part FMNH2 (CHEBI:57618)
- O2 [dioxygen]: CHEBI:15379; formula O2, charge 0; SMILES O=O
Right side:
- (22S)-22-hydroxycampesterol: CHEBI:72331; formula C28H48O2, charge 0; SMILES CC(C)[C@H](C)C[C@H](O)[C@@H](C)[C@H]1CC[C@H]2[C@@H]3CC=C4C[C@@H](O)CC[C@]4(C)[C@H]3CC[C@]12C
- oxidized [NADPH--hemoprotein reductase]: GENERIC:11965; reactive part FMN (CHEBI:58210)
- H2O [water]: CHEBI:15377; formula H2O, charge 0; SMILES O
- H(+) [hydron]: CHEBI:15378; formula H, charge 1; SMILES [H+]
Reaction SMILES (left to right): [H][C@@]12C/C=C3/C[C@@H](O)CC[C@]3(C)[C@@]1([H])CC[C@@]1(C)[C@@]2([H])CC[C@]1([H])[C@H](C)CC[C@@H](C)C(C)C.CC1=C(C)C=C2C(=C1)NC1=C(NC(=O)NC1=O)N2C[C@H](O)[C@H](O)[C@H](O)COP(=O)([O-])[O-].O=O>>[H][C@@]12C/C=C3/C[C@@H](O)CC[C@]3(C)[C@@]1([H])CC[C@@]1(C)[C@@]2([H])CC[C@]1([H])[C@H](C)[C@@H](O)C[C@@H](C)C(C)C.CC1=C(C)C=C2C(=C1)/N=C1/C(=O)[N-]C(=O)N=C1N2C[C@H](O)[C@H](O)[C@H](O)COP(=O)([O-])[O-].[H]O[H].[H+]
Status: approved, chemically balanced.

Enzymes curated in Swiss-Prot (6 proteins, 4 organisms):
- Arabidopsis thaliana (Mouse-ear cress): CYP90B1, Steroid (22S)-hydroxylase (O64989; physiological direction left-to-right; experimental; PMID:16460510)
- Brachypodium distachyon (Purple false brome) (Trachynia distachya): CYP90B1, Steroid (22S)-hydroxylase (I1H7R8; physiological direction left-to-right; experimental; PMID:32146811)
- Oryza sativa subsp. japonica (Rice): CYP90B2, Steroid (22S)-hydroxylase (Q5CCK3; physiological direction left-to-right; experimental; PMID:16369540); CYP724B1, Cytochrome P450 724B1 (Q6F4F5; physiological direction left-to-right; experimental; PMID:16369540)
- Oryza sativa subsp. indica (Rice): CYP90B2, Steroid (22S)-hydroxylase (B8AJL3; physiological direction left-to-right; by similarity); CYP724B1, Cytochrome P450 724B1 (B8AV52; physiological direction left-to-right; by similarity)

Literature: PMID:16460510

These participants make up RHEA:69835: campesterol + reduced [NADPH--hemoprotein reductase] + O2 = (22S)-22-hydroxycampesterol + oxidized [NADPH--hemoprotein reductase] + H2O + H(+)
Gene Ontology function: GO:0160191 steroid 22S-hydroxylase activity
Cross-references: MetaCyc RXN-4225; KEGG R07445
Specific form of: a C28-steroid + reduced [NADPH--hemoprotein reductase] + O2 = a (22S)-22-hydroxy C28-steroid + oxidized [NADPH--hemoprotein reductase] + H2O + H(+) (RHEA:70063)
